IKZF3
Type: protein
Organism: Homo sapiens
Identifier: Q9UKT9
Protein name: Zinc finger protein Aiolos

Curated causal relations that act on it:
- lenalidomide (chemical) destabilizes IKZF3 by chemical inhibition.
  Evidence (PMID 24328678; Homo sapiens): Members of the Ikaros family of transcription factors, specifically Ikaros and Aiolos (encoded by the genes IKZF1 and IKZF3 respectively), are recruited as protein substrates for CRL4CRBN in T cells in response to lenalidomide or pomalidomide treatment.
- CRBN (Protein cereblon) destabilizes IKZF3 by ubiquitination.
  Evidence (PMID 29496670; Homo sapiens, hematopoietic stem cell): IMiD compounds cause selective ubiquitination and degradation of IKZF1 in CD34+ cells by the CRBN E3 ubiquitin ligase.